TTC21B: pathway-derived functional interactions
Reactome functional interaction network. Organism: Homo sapiens.

TTC21B acts on [activation] GLI1, GLI2, GLI3, SUFU.
TTC21B is functionally linked, without direction, to [same complex, shared input] CLUAP1, DYNC2H1, DYNC2I1, DYNC2I2, DYNC2LI1, DYNLL1, DYNLL2, DYNLRB1, DYNLRB2, GPR161, IFT122, IFT140, IFT172, IFT20, IFT22, IFT25, IFT27, IFT43, IFT46, IFT52, IFT56, IFT57, IFT70B, IFT74, IFT80, IFT81, IFT88, KIF3A, KIF3B, KIF3C, KIFAP3, TRAF3IP1, TULP3, WDR19, WDR35.
TTC21B is functionally linked, without direction, to [same reaction] FUZ, GNAS, INTU, MKS1, OFD1, RPGRIP1L.